VMA22 (SGD:S000001102)
GO-CAM causal activity model. Organism: Saccharomyces cerevisiae S288C.

Annotated activities:
- VMA22 acts in vacuolar acidification [mutant phenotype: PMID 1628805]
- VMA22 acts in vacuolar proton-transporting V-type ATPase complex assembly [mutant phenotype: PMID 7673216]
- VMA22 has protein binding [physical interaction: PMID 7673216]
Other statements:
- VMA22 (located in nucleus) [high throughput direct assay: PMID 26928762]
- VMA22 (part of Vma12-Vma22 assembly complex) [physical interaction: PMID 9660861]